neurotrophic receptor tyrosine kinase 1
Class: catalytic receptor
Family: Type VII RTKs: Neurotrophin receptor/Trk family
Genes: human NTRK1; mouse Ntrk1; rat Ntrk1

Ligands:
1. Approved drug: gilteritinib (inhibitor, inhibition; pIC50 9.0; human; PMID 27908881)
2. Approved drug: larotrectinib (inhibitor, inhibition; pIC50 8.0; human)
3. Approved drug: repotrectinib (inhibitor, inhibition; pIC50 9.3; human; IC50 for TRKAG595R is 2.7 nM; PMID 30093503)
4. Approved drug: taletrectinib (inhibitor, inhibition; pIC50 9.2; human; PMID 31399568)
5. Approved drug: zidesamtinib (inhibitor, inhibition; pKi 6.3-7.3; human)
6. Approved drug: zurletrectinib (inhibitor, inhibition; pIC50 9.1; human; PMID 38902532)
7. Approved drug: zurletrectinib (inhibitor, inhibition; pIC50 9.6; human)
8. D5261 (allosteric modulator, inhibition; pIC50 5.5; human; PMID 34871843)
9. ponazuril (allosteric modulator, positive; human; PMID 34440640)
10. AZD1332 (inhibitor, inhibition, family selective; pIC50 8.3; human)
11. CEP-11981 (inhibitor, inhibition; pIC50 8.5; human; PMID 22148921)
12. CH7057288 (inhibitor, inhibition; pIC50 8.9; human; PMID 36066182)
13. CZS-241 (inhibitor, inhibition; pIC50 5.6; human; PMID 36734825)
14. DDR1/2 inhibitor 5n (inhibitor, inhibition; pKd 7.0; human; PMID 30075624)
15. DZX19 (inhibitor, inhibition; pIC50 8.9; human)
16. GNF-5837 (inhibitor, inhibition, family selective; pIC50 8.0; human; PMID 24900443)
17. GR-389988 (inhibitor, inhibition; pIC50 9.5; human)
18. GW-2580 (inhibitor, inhibition; pKd 6.2; human; PMID 22037378)
19. JNJ-28312141 (inhibitor, inhibition; pIC50 7.8; human; PMID 19887542)
20. K-252a (inhibitor, inhibition; pIC50 7.9; human; PMID 17266195)
21. MK-2461 (inhibitor, inhibition; pIC50 7.3; human; PMID 20145145)
22. ONO-7579 (inhibitor, inhibition; PMID 32217770)
23. RIPK1 inhibitor 22b (inhibitor, inhibition; pIC50 7.6; human; PMID 30480444)
24. anizatrectinib (inhibitor, inhibition; pIC50 9.0; human)
25. compound 1d [PMID: 21493067] (inhibitor, inhibition; pIC50 8.5; human; PMID 21493067)
26. compound 2c [PMID: 24900538] (inhibitor, inhibition; pIC50 8.9; human; PMID 24900538)
27. emzeltrectinib (inhibitor, inhibition; pIC50 9.0; human)
28. eratrectinib (inhibitor, inhibition; pIC50 8.4; human)
29. milciclib (inhibitor, inhibition; pIC50 7.3; human; PMID 19603809)
30. paltimatrectinib (inhibitor, inhibition; pIC50 8.0; human)
31. selitrectinib (inhibitor, inhibition; pIC50 9.3; human)
32. sitravatinib (inhibitor, inhibition, non-selective; pIC50 8.3; human; PMID 26675259)
33. utatrectinib (inhibitor, inhibition; pIC50 8.5; human)

Rank order of potency: NGF > neurotrophin-3 (Human)